Sulfur cycle
KEGG reference pathway map01320
Class: Pathway map

Sulfur is one of the six most common chemical elements CHNOPS that constitute living organisms. This map shows a biogeochemical cycle of sulfur compounds and how different microorganisms are responsible for chemical transformations under different environments including atmospheric, hydrospheric and lithospheric environments. Details of chemical reactions and responsible enzymes are shown in map00920 for Sulfur metabolism. Here chemical transformations are represented by KEGG modules, including sulfur reduction from elemental sulfur to hydrogen sulfide by sulfur-reducing bacteria and archaea, sulfide oxidation from hydrogen sulfide to elemental sulfur by sulfur-oxidizing phototrophs, sulfur oxidataion from thiosulfate to sulfate by sulfur-oxidizing chemotrophs, dissimilatory sulfate reduction by sulfate-reducing bacteria and archaea, and assimilatory sulfate reduction by both prokaryotes and eukaryotes excluding animals.

## Assimilatory sulfate reduction, sulfate => H2S (module M00176)
1. Sulfate => Adenylyl sulfate. Reaction R00529: ATP + Sulfate <=> Diphosphate + Adenylyl sulfate [EC 2.7.7.4]. Catalysed by bifunctional enzyme CysN/CysC (cysNC, K00955); sulfate adenylyltransferase subunit 1 (cysN, K00956); sulfate adenylyltransferase subunit 2 (cysD, K00957); sulfate adenylyltransferase (sat, met3, K00958); 3'-phosphoadenosine 5'-phosphosulfate synthase (PAPSS, K13811).
2. Adenylyl sulfate => 3'-Phosphoadenylyl sulfate. Reaction R00509: ATP + Adenylyl sulfate <=> ADP + 3'-Phosphoadenylyl sulfate [EC 2.7.1.25]. Catalysed by adenylylsulfate kinase (cysC, K00860); bifunctional enzyme CysN/CysC (cysNC, K00955); 3'-phosphoadenosine 5'-phosphosulfate synthase (PAPSS, K13811).
3. 3'-Phosphoadenylyl sulfate => Sulfite. Reaction R02021: Thioredoxin + 3'-Phosphoadenylyl sulfate <=> Thioredoxin disulfide + Sulfite + Adenosine 3',5'-bisphosphate [EC 1.8.4.8]. Catalysed by phosphoadenosine phosphosulfate reductase (cysH, K00390).
4. Sulfite => Hydrogen sulfide. Reaction R00858: Hydrogen sulfide + 3 NADP+ + 3 H2O <=> Sulfite + 3 NADPH + 3 H+ [EC 1.8.1.2]. Catalysed by sulfite reductase (NADPH) flavoprotein alpha-component (cysJ, K00380); sulfite reductase (NADPH) hemoprotein beta-component (cysI, K00381). Alternatively: Reaction R00859: Hydrogen sulfide + 6 Oxidized ferredoxin + 3 H2O <=> Sulfite + 6 Reduced ferredoxin + 6 H+ [EC 1.8.7.1]. Catalysed by sulfite reductase (ferredoxin) (sir, K00392).

## Dissimilatory sulfate reduction, sulfate => H2S (module M00596)
1. Sulfate => Adenylyl sulfate. Reaction R00529 (cysNC, cysN, cysD, sat, PAPSS), as in step 1 of module M00176.
2. Adenylyl sulfate => Sulfite. Reaction R08553: AMP + Sulfite + FAD <=> Adenylyl sulfate + FADH2 [EC 1.8.99.2]. Catalysed by adenylylsulfate reductase, subunit A (aprA, K00394); adenylylsulfate reductase, subunit B (aprB, K00395).
3. Sulfite => Protein-trisulfide. Reaction R00861: Protein-trisulfide + NAD+ + 3 H2O <=> Protein dithiol + Sulfite + NADH + H+ [EC 1.8.1.22]. Catalysed by dissimilatory sulfite reductase alpha subunit (dsrA, K11180); dissimilatory sulfite reductase beta subunit (dsrB, K11181); dissimilatory sulfite reductase flavoprotein subunit (dsrL, K27196).
4. Protein-trisulfide => Hydrogen sulfide. Reaction R13227: Hydrogen sulfide + Protein dithiol + 2 p-Benzoquinone <=> Protein-trisulfide + 2 Hydroquinone [EC 1.8.5.10]. Catalysed by [DsrC]-trisulfide reductase subunit M (dsrM, K27187); [DsrC]-trisulfide reductase subunit K (dsrK, K27188); [DsrC]-trisulfide reductase subunit J (dsrJ, K27189); [DsrC]-trisulfide reductase subunit O (dsrO, K27190); [DsrC]-trisulfide reductase subunit P (dsrP, K27191).

## Sulfur oxidation, tetrathionate intermediate (S4I) pathway, thiosulfate => sulfur + sulfate + thiosulfate (module M00984)
1. Thiosulfate => Tetrathionate. Reaction R07177: 2 Thiosulfate + Decylubiquinone <=> Tetrathionate + Decylubiquinol [EC 1.8.5.2]. Catalysed by thiosulfate dehydrogenase (quinone) (doxDA, K05908); thiosulfate dehydrogenase (quinone) small subunit (doxA, K16936); thiosulfate dehydrogenase (quinone) large subunit (doxD, K16937). Alternatively: Reaction R00029: 2 Thiosulfate + 2 Ferricytochrome c <=> Tetrathionate + 2 Ferrocytochrome c [EC 1.8.2.2]. Catalysed by thiosulfate dehydrogenase (tsdA, K19713).
2. Tetrathionate => Sulfur + Thiosulfate + Sulfate. Reaction R13400: Tetrathionate + H2O <=> Thiosulfate + Sulfur + Sulfate + H+ [EC 3.12.1.-]. Catalysed by tetrathionate hydrolase (tetH, K27925).

## Sulfur oxidation, SOX system, thiosulfate => sulfate (module M00595)
1. Thiosulfate => Sulfate. Reaction R10151: Thiosulfate + 5 H2O + 8 Ferricytochrome c <=> 2 Sulfate + 8 Ferrocytochrome c + 10 H+. Catalysed by L-cysteine S-thiosulfotransferase (soxA, K17222); L-cysteine S-thiosulfotransferase (soxX, K17223); S-sulfosulfanyl-L-cysteine sulfohydrolase (soxB, K17224); sulfane dehydrogenase subunit SoxC (soxC, K17225); sulfur-oxidizing protein SoxY (soxY, K17226); sulfur-oxidizing protein SoxZ (soxZ, K17227); S-disulfanyl-L-cysteine oxidoreductase SoxD (soxD, K22622).

## Sulfide oxidation, sulfide => sulfur (module M00985)
1. Hydrogen sulfide => Sulfur. Reaction R09499: Hydrogen sulfide + 2 Ferricytochrome c <=> Sulfur + 2 Ferrocytochrome c + 2 H+ [EC 1.8.2.3]. Catalysed by sulfide dehydrogenase [flavocytochrome c] flavoprotein chain (fccB, K17229); cytochrome subunit of sulfide dehydrogenase (fccA, K17230).

## Sulfur reduction, sulfur => sulfide (module M00986)
1. Sulfur => Hydrogen sulfide. Reaction R03533: Sulfur + Reduced acceptor <=> Hydrogen sulfide + Acceptor. Catalysed by sulfur reductase molybdopterin subunit (sreA, K17219); sulfur reductase FeS subunit (sreB, K17220); sulfur reductase membrane anchor (sreC, K17221).

## Assimilatory sulfate reduction, plants, sulfate => H2S (module M00987)
1. Sulfate => Adenylyl sulfate. Reaction R00529 (cysNC, cysN, cysD, sat, PAPSS), as in step 1 of module M00176.
2. Adenylyl sulfate => Sulfite. Reaction R05717: AMP + Sulfite + Glutathione disulfide <=> Adenylyl sulfate + 2 Glutathione [EC 1.8.4.9]. Catalysed by adenylyl-sulfate reductase (glutathione) (APR, K05907).
3. Sulfite => Hydrogen sulfide. Reaction R00859 (sir), as in step 4 of module M00176.

## Further reactions
* Hydrogen sulfide => L-Cysteine. Reaction R00897: O-Acetyl-L-serine + Hydrogen sulfide <=> L-Cysteine + Acetate [EC 2.5.1.47, 2.5.1.65]. Catalysed by cysteine synthase (cysK, K01738); L-3-cyanoalanine synthase/ cysteine synthase (ATCYSC1, K13034); O-acetylhomoserine/O-acetylserine sulfhydrylase (MET17, K17069).
* Links Hydrogen sulfide and Sulfur. Reaction R10419: Hydrogen sulfide + NAD+ <=> Sulfur + NADH + H+ [EC 1.8.1.18]. Catalysed by CoA-dependent NAD(P)H sulfur oxidoreductase (CoADR, K18367).
* Links Sulfur and Sulfite + Hydrogen sulfide. Reaction R07365: 4 Sulfur + 4 H2O + Oxygen <=> 2 Hydrogen sulfide + 2 Sulfite [EC 1.13.11.55]. Catalysed by sulfur oxygenase/reductase (sor, K16952).
* Links Hydrogen sulfide and Sulfur. Reaction R10438: Hydrogen sulfide + NADP+ <=> Sulfur + NADPH + H+ [EC 1.8.1.18]. Catalysed by CoA-dependent NAD(P)H sulfur oxidoreductase (CoADR, K18367).
* Links Tetrathionate and Thiosulfate. Reaction R10150: Tetrathionate + 2 e- <=> 2 Thiosulfate. Catalysed by tetrathionate reductase subunit A (ttrA, K08357); tetrathionate reductase subunit B (ttrB, K08358); tetrathionate reductase subunit C (ttrC, K08359).
* Links S,S-Dimethyl-beta-propiothetin and Acrylic acid + Dimethyl sulfide. Reaction R02574: S,S-Dimethyl-beta-propiothetin <=> Dimethyl sulfide + Acrylic acid [EC 4.4.1.3]. Catalysed by dimethylpropiothetin dethiomethylase (dddL, K16953); dimethylpropiothetin dethiomethylase (dddP, K28067); dimethylpropiothetin dethiomethylase (dddW, K28068); dimethylpropiothetin dethiomethylase (dddY, K28069).
* Links S,S-Dimethyl-beta-propiothetin and Dimethyl sulfide + 3-Hydroxypropanoate. Reaction R13452: S,S-Dimethyl-beta-propiothetin + H2O <=> Dimethyl sulfide + 3-Hydroxypropanoate. Catalysed by DMSP lyase (dddD, K28073).
* Links S,S-Dimethyl-beta-propiothetin and Dimethyl sulfide. Reaction R13453: S,S-Dimethyl-beta-propiothetin + ATP + CoA <=> Dimethyl sulfide + Propenoyl-CoA + ADP + Orthophosphate. Catalysed by DMSP lyase (dddX, K28072).

## Other compounds on the map
* L-Methionine (C00073)
* Propenoyl-CoA (C00894)
* Sulfur dioxide (C09306)

## Modules
* Cysteine biosynthesis, serine => cysteine (M00021)
* Assimilatory sulfate reduction, sulfate => H2S (M00176)
* Sulfur oxidation, SOX system, thiosulfate => sulfate (M00595)
* Dissimilatory sulfate reduction, sulfate => H2S (M00596)
* Sulfur oxidation, tetrathionate intermediate (S4I) pathway, thiosulfate => sulfur + sulfate + thiosulfate (M00984)
* Dimethylsulfoniopropionate (DMSP) degradation, cleavage pathway, DMSP => propionyl-CoA (M00993)
* Dimethylsulfoniopropionate (DMSP) degradation, cleavage pathway, DMSP => acetyl-CoA (M00991)
* Dimethylsulfoniopropionate (DMSP) degradation, cleavage pathway, DMSP => acrylate => acetyl-CoA (M00992)
* Sulfide oxidation, sulfide => sulfur (M00985)
* Assimilatory sulfate reduction, plants, sulfate => H2S (M00987)
* Sulfur reduction, sulfur => sulfide (M00986)
